Antiretroviral Therapy Down-regulates Innate Antiviral Response Genes in Patients with AIDS in Sub-Saharan Africa
Antiretroviral Therapy Down-regulates Innate Antiviral Response Genes in Patients with AIDS in Sub-Saharan Africa. David R. Boulware, et al. J Acquir Immune Defic Syndr. ;55(4):428-438. PMC3159954, F3

Known innate anti-viral immune response genes which are down-regulated with ART are shown in blue and HIV proteins are shown in green. After viral entry, TRIM5 binds to the viral capsule and inhibits infection, although it only a weak inhibitor of HIV infection. DDX58 primarily binds to dsRNA viruses but may also bind to dsDNA in the cytoplasm to activate downstream IRF7. Post HIV RNA-transcription, the HIV protein Vif (virion infectivity factor) binds to APOBEC3G targeting it for destruction by the ubiquitin-proteasome pathway via known interactions with CUL5 and RBX1 and recognition of the E3-ligase complex by UBR2. Additional partial innate defenses include TRIM22 which blocks the trafficking of HIV Gag protein and ISG16 which interferes with viral budding. RT=reverse transcription.

Possible Homo sapiens genes, matched automatically to the figure's text: RBX1, ISG15, UBR2, TRIM22
